Reaction: S-adenosyl-L-homocysteine + petunidin 3-O-beta-D-glucoside + H(+) = (S)-S-adenosyl-L-methionine + delphinidin 3-O-beta-D-glucoside
Mass and charge balanced.
Compounds:
- S-adenosyl-L-homocysteine (MNXM1102167; chebi:57856), C14H20N6O5S, charge 0, SMILES NC1=NC=NC2=C1N=CN2[C@@H]1O[C@H](CSCC[C@H]([NH3+])C(=O)[O-])[C@@H](O)[C@H]1O
- petunidin 3-O-beta-D-glucoside (MNXM1371074; chebi:193103), C22H22O12, charge 0, SMILES COC1=CC(C2=[O+]C3=C(C=C2O[C@@H]2O[C@H](CO)[C@@H](O)[C@H](O)[C@H]2O)C([O-])=CC(O)=C3)=CC(O)=C1O
- H(+) (MNXM1; mnx:PROTON), H, charge 1, SMILES [H+]
- (S)-S-adenosyl-L-methionine (MNXM1363766; chebi:142094), C15H23N6O5S, charge 1, SMILES C[S@@+](CC[C@H]([NH3+])C(=O)[O-])C[C@H]1O[C@@H](N2C=NC3=C2N=CN=C3N)[C@H](O)[C@@H]1O
- delphinidin 3-O-beta-D-glucoside (MNXM1368204; chebi:144776), C21H20O12, charge 0, SMILES [O-]C1=C2C=C(O[C@@H]3O[C@H](CO)[C@@H](O)[C@H](O)[C@H]3O)C(C3=CC(O)=C(O)C(O)=C3)=[O+]C2=CC(O)=C1

The same reaction in each source database:
- SABIO-RK: S-Adenosyl-L-methionine + Delphinidin 3-O-glucoside = S-Adenosyl-L-homocysteine + Petunidin 3-O-glucoside

Names: flavonoid 3',5'-methyltransferase
EC numbers: 2.1.1.267 (flavonoid 3',5'-methyltransferase)
Source identifiers: SABIO-RK 14145
MetaNetX MNXR172050
